Organism: Homo sapiens
Specific function: Component of the adaptor protein complex 2 (AP-2). Adaptor protein complexes function in protein transport via transport vesicles in different membrane traffic pathways. Adaptor protein complexes are vesicle coat components and appear to be involved in cargo selection and vesicle formation. AP-2 is involved in clathrin-dependent endocytosis in which cargo proteins are incorporated into vesicles surrounded by clathrin (clathrin-coated vesicles, CCVs) which are destined for fusion with the early endosome. The clathrin lattice serves as a mechanical scaffold but is itself unable to bind directly to membrane components. Clathrin-associated adaptor protein (AP) complexes which can bind directly to both the clathrin lattice and to the lipid and protein components of membranes are considered to be the major clathrin adaptors contributing the CCV formation. AP-2 also serves as a cargo receptor to selectively sort the membrane proteins involved in receptor-mediated endocytosis. AP-2 seems to play a role in the recycling of synaptic vesicle membranes from the presynaptic surface. AP-2 recognizes Y-X-X-[FILMV] (Y-X-X-Phi) and [ED]-X-X-X-L-[LI] endocytosis signal motifs within the cytosolic tails of transmembrane cargo molecules. AP-2 may also play a role in maintaining normal post-endocytic trafficking through the ARF6-regulated, non-clathrin pathway. During long-term potentiation in hippocampal neurons, AP-2 is responsible for the endocytosis of ADAM10 (PubMed:23676497). The AP-2 alpha subunit binds polyphosphoinositide-containing lipids, positioning AP-2 on the membrane. The AP-2 alpha subunit acts via its C-terminal appendage domain as a scaffolding platform for endocytic accessory proteins. The AP-2 alpha and AP-2 sigma subunits are thought to contribute to the recognition of the [ED]-X-X-X-L-[LI] motif (By similarity).
Domains: Adaptin_N (PF01602), Alpha_adaptinC2 (PF02883), Alpha_adaptin_C (PF02296)

Pathways
Endocrine and other factor-regulated calcium reabsorption (map04961); Endocytosis (map04144); Huntington disease (map05016); Synaptic vesicle cycle (map04721)

Associated metabolites
Phosphatidylinositol 3,4,5-trisphosphate

Gene Ontology
Biological process: ephrin receptor signaling pathway; neutrophil degranulation; membrane organization; intracellular protein transport; antigen processing and presentation of exogenous peptide antigen via MHC class II; receptor-mediated endocytosis; low-density lipoprotein particle clearance; Wnt signaling pathway, planar cell polarity pathway; regulation of defense response to virus by virus; low-density lipoprotein particle receptor catabolic process; clathrin-dependent endocytosis
Cellular component: endolysosome membrane; ficolin-1-rich granule membrane; clathrin-coated endocytic vesicle; clathrin-coated endocytic vesicle membrane; secretory granule membrane; cytoplasmic vesicle; plasma membrane; endocytic vesicle membrane; cytosol; AP-2 adaptor complex
Molecular function: cargo adaptor activity; clathrin adaptor activity; protein kinase binding; disordered domain specific binding; lipid binding

References
PMID 14702039, PMID 15489334, PMID 12168954, PMID 10048485, PMID 11532990, PMID 9700202, PMID 21269460, PMID 24275569, PMID 14745134, PMID 15473838, PMID 23676497, PMID 12960147, PMID 15598649, PMID 19033387, PMID 22262466, PMID 22484487, PMID 24097348, PMID 29262337

Protein: AP-2 complex subunit alpha-2 (gene AP2A2, UniProt O94973, HMDBP14130); also called 100 kDa coated vesicle protein C, Adaptor protein complex AP-2 subunit alpha-2, Adaptor-related protein complex 2 subunit alpha-2, Alpha-adaptin C, Alpha2-adaptin, Clathrin assembly protein complex 2 alpha-C large chain, Huntingtin yeast partner J, Huntingtin-interacting protein 9, Huntingtin-interacting protein J, Plasma membrane adaptor HA2/AP2 adaptin alpha C subunit, HIP-9